# WBP11
Organism: Homo sapiens
Identifier: Q9Y2W2
Protein name: WW domain-binding protein 11

Regulation collected from pathway and interaction resources:
SRC (Proto-oncogene tyrosine-protein kinase Src) acts on WBP11 [HPRD, InnateDB, PhosphoPoint; PMID 11375989]
Binding partners, no direction known: ARF1 [HPRD, SPIKE; PMID 16169070, 16713569]; C5orf22 [HINT, HPRD, HuRI, IntAct, SPIKE; PMID 33961781, 16189514, 32296183, 17145710]; CD2BP2 [DOMINO, HPRD, LMPID, Lit-BM-17, SPIKE; PMID 16000308]; DDX17 [HINT, HPRD, SPIKE; PMID 34133714, 16189514, 16713569]; GIGYF2 [DOMINO, HPRD, SPIKE; PMID 16120600]; MCRS1 [HPRD, HuRI, IntAct, SPIKE; PMID 16189514, 32296183, 16713569]; NCF1 [HPRD, InnateDB; PMID 11375989]; NCK2 [HPRD, SPIKE; PMID 16189514, 16713569]; PCBP1 [Lit-BM-17, SPIKE; PMID 16713569, 17145710]; PIK3R1 [HPRD, InnateDB; PMID 11375989]; PPP1CA [HINT, IntAct, Lit-BM-17; PMID 22321011, 33961781, 22365833, 26186194, 27173435]; PPP1CC [HINT, HPRD, Lit-BM-17; PMID 14640981, 23080069, 33961781, 26186194]; PQBP1 [HINT, HPRD, IntAct, Lit-BM-17, MPPI, SPIKE; PMID 10593949, 11054566, 27314904, 33961781, 16713569, 25416956]; RTN4IP1 [HPRD, SPIKE; PMID 16189514, 16713569]; RUNX1T1 [HPRD, HuRI, SPIKE; PMID 16189514, 16713569]; TRIP10 [HPRD, SPIKE; PMID 16189514, 16713569]; WBP4 [DOMINO, HINT, SPIKE; PMID 16055720, 28838205, 34133714]

Intercellular roles and location: intracellular